MNXR158824: HMR 6364

Reaction: 2 Na(+) (MNXM27) [side 1] + 2'-deoxycytidine (MNXM704) [side 1] = 2 Na(+) (MNXM27) [side 2] + 2'-deoxycytidine (MNXM704) [side 2]
Mass and charge balanced. Transport between compartments.
Compounds:
- Na(+) (MNXM27; chebi:29101), Na, charge 1, SMILES [Na+]
- 2'-deoxycytidine (MNXM704; chebi:15698), C9H13N3O4, charge 0, SMILES NC1=NC(=O)N([C@H]2C[C@H](O)[C@@H](CO)O2)C=C1

The same reaction in each source database:
- BiGG HMR_6364 (HMR 6364): Deoxycytidine [cytosol] + 2 Sodium [cytosol] = Deoxycytidine [extracellular] + 2 Sodium [extracellular]
- VMH HMR_6364: 2 Sodium [extracellular] + Deoxycytidine [extracellular] => 2 Sodium [cytosol] + Deoxycytidine [cytosol]
